Induction and the pathway for the potential contribution of Cav-1 to the establishment of HIV latency
The Potential Contribution of Caveolin 1 to HIV Latent Infection. Bikash Sahay, et al. Pathogens. 2020 Nov;9(11):896. PMC7692328, F2

The induction and the pathway for the potential contribution of Cav-1 to the establishment of HIV latency. The presence of Caveolin-1 increases in HIV-1 infected and in latently infected cells by the generation of ROS. This increase in Cav-1 interferes with the cell cycle regulation that adds to the HIV latency. Simultaneously, increased Cav-1 alters cholesterol trafficking and thus the lipid raft composition, which directly and indirectly interferes with the interaction with Cav-1 and the virus’ envelop. Changes at the lipid raft that recruits signaling components alters the overall cellular signaling and initiates transcriptional suppression that further adds to the latency process.

Possible Homo sapiens genes, matched automatically to the figure's text: CARTPT, CAV1, ERVW-1, ERVK-20, ERVK-18, ERVK-32
